BMPR1A
Organism: Homo sapiens

Complexes listed under this subunit:
1. BMPR1A x4 [PDB; PDB:3nh7]
2. BMPR1A x2, GDF5 x2 [PDB; PDB:3qb4]
3. BMP2-BRIA complex: BMP2, BMP4, BMPR1A [CORUM, Compleat; PMID 10881198]
4. BMP2 x2, BMPR1A x2 [PDB; PDB:1es7, PDB:1rew, PDB:2qjb, PDB:2qj9, PDB:2qja]
5. MIS_receptor_1: BMPR1A, AMHR2 [CellChatDB, CellPhoneDB, Cellinker, ICELLNET, KEGG-MEDICUS; PMID 32333774]
6. BMR1A_ACR2A: ACVR2A, BMPR1A [CellChatDB, CellPhoneDB, Cellinker, ICELLNET, KEGG-MEDICUS; PMID 18436533, 27481709]